Automatic matches of the figure's words to Homo sapiens gene names (unchecked): TNFRSF10A, FADD, CASP1, CASP2, CASP4, CASP5, CASP6, CASP8, CASP9, CASP10, CASP12, CASP14, CASP3, CASP7, BID, TNFRSF10B, TNFSF10, FAS, DIABLO

Caption: Diclofenacs impact on squamous cell carcinoma, including the cell membrane. Factor-related apoptosis-inducing ligand receptor 1 (TRAIL-R1), Factor-related apoptosis-inducing ligand receptor 2 (TRAIL-R2) and cluster of differentiation 95 (CD95), are showing greater membrane expression after diclofenac administration []. Both types lead to cell death in the same signalling pathway []. Interaction between receptors and their ligands leads to the recruitment of FADD. Pro-caspase 8 binds to FADD and becomes active caspase 8. Caspase 8 activates procaspases 3, 6 and 7 or leads to process BID (BH3 interacting-domain death agonist), releasing a truncated form of BID (tBID). tBID translocates to mitochondria and induces MOMP, which causes release of optogenic proteins (cytochrome C and SMAC/Diablo) from the mitochondria to the cytosol. Under the influence of cytochrome c, pro-caspase 9 and APAF-1 (Apoptotic protease activating factor-1) form the apoptosome. SMAC/Diablo inactivates members of IAPs (inhibitors of apoptosis), allowing proper caspase activation and apoptosis [].
Paper: Effects of Non-Opioid Analgesics on the Cell Membrane of Skin and Gastrointestinal Cancers. Natalia Janicka, et al. Int J Mol Sci. 2022 Jul;23(13):7096. PMC9266389, F2
Pathway figure: Non-Opioid Analgesics on the Cell Membrane of Skin and Gastrointestinal Cancers
